D-Galactosyl-N-acetyl-D-galactosaminyl-(N-acetylneuraminyl)-D-galactosyl-D-glucosylceramide + N-Acetylneuraminate <=> N-Acetylneuraminyl-D-galactosyl-N-acetyl-D-galactosaminyl-(N-acetylneuraminyl)-D-galactosyl-D-glucosylceramide + H2O
KEGG reaction R04650

Equation:
D-Galactosyl-N-acetyl-D-galactosaminyl-(N-acetylneuraminyl)-D-galactosyl-D-glucosylceramide + N-Acetylneuraminate <=> N-Acetylneuraminyl-D-galactosyl-N-acetyl-D-galactosaminyl-(N-acetylneuraminyl)-D-galactosyl-D-glucosylceramide + H2O

Compounds:
  H2O (C00001, H2O)
  N-Acetylneuraminate (C00270, C11H19NO9)
  D-Galactosyl-N-acetyl-D-galactosaminyl-(N-acetylneuraminyl)-D-galactosyl-D-glucosylceramide (C04911, C56H96N3O31R)
  N-Acetylneuraminyl-D-galactosyl-N-acetyl-D-galactosaminyl-(N-acetylneuraminyl)-D-galactosyl-D-glucosylceramide (C04927, C67H113N4O39R)

Substrate-product pairs:
  N-Acetylneuraminate / N-Acetylneuraminyl-D-galactosyl-N-acetyl-D-galactosaminyl-(N-acetylneuraminyl)-D-galactosyl-D-glucosylceramide (RC00028)
  D-Galactosyl-N-acetyl-D-galactosaminyl-(N-acetylneuraminyl)-D-galactosyl-D-glucosylceramide / N-Acetylneuraminyl-D-galactosyl-N-acetyl-D-galactosaminyl-(N-acetylneuraminyl)-D-galactosyl-D-glucosylceramide (RC00077)

Enzymes:
  exo-alpha-sialidase (EC 3.2.1.18)

Comment:
  Same as: R06253
